Category: Cobalt
Organism: Homo sapiens
Source: UniProt keyword, keyword

Members (18):
CBLIF, CUBN, HDDC2, LMBRD1, MAN2C1, MCEE, MIPEP, MMACHC, MMUT, MPPED2, MTR, PDF, PDXK, RPE, RPEL1, TCN1, TCN2, TKFC